# Triazole-containing Channel/Carrier Superfamily (Transporter Classification Database)

Triazole-containing channel/carriers are man-made compounds that can transport ions across membranes. Three TC families currently comprise this superfamily. Their inclusion in this superfamily is based on the presence of the same chemical group in the transporting compounds and not on protein phylogeny.
1.D.43 - The Triazole-tailored Guanosine Dinucleoside Channel (TT-GDN-C) Family
1.D.216 - The 1,2,3-Triazole Group-containing Compound (1,2,3-TGC) Family
2.B.28 - The Oligo(aryl-triazole) Anion Transporter (OAT-AT) Family